Reaction: (R)-propane-1,2-diol (MNXM1364596) = propanal (MNXM821) + H2O (WATER)
Mass and charge balanced.
Compounds:
- (R)-propane-1,2-diol (MNXM1364596; chebi:28972), C3H8O2, charge 0, SMILES C[C@@H](O)CO
- propanal (MNXM821; chebi:17153), C3H6O, charge 0, SMILES CCC=O
- H2O (WATER; mnx:WATER), H2O, charge 0, SMILES [H]O[H]

The same reaction in each source database:
- ModelSEED: (R)-1,2-Propanediol = H2O + Propanal

Names: propane-1,2-diol hydro-lyase; R02376; propanediol dehydratase
EC numbers: 4.2.1.28 (propanediol dehydratase)
Source identifiers: ModelSEED rxn15324
MetaNetX MNXR198841
